Possible Homo sapiens genes, matched automatically to the figure's text: WWOX, AMOT, DVL2, NF2, GSK3B, SMAD2, SMAD3, SMAD7, SMAD4, MST1, APC, LATS1, LATS2, HYAL2, SOX2, MYC, FGF1, SERPINE1, TGFBR2, TGFBR1

Caption: WWOX controls TGF-β, Hyal-2, and Wnt signaling pathways that cross talks with the Hippo signaling. A panel is shown for the Hippo, Hyal-2/WWOX/Smad4, Wnt and TGF-β signaling pathways. WWOX supports the Hyal-2 and TGF-β signal pathways. However, WWOX blocks the Wnt pathway by binding GSK3β and DvL2. WWOX binds AMOT and probably NF2 in the Hippo pathway, whereas the functional consequence of this binding is unknown.
Paper: WW Domain-Containing Proteins YAP and TAZ in the Hippo Pathway as Key Regulators in Stemness Maintenance, Tissue Homeostasis, and Tumorigenesis. Yu-An Chen, et al. Front Oncol. 2019;9:60. PMC6378284, Figure 6
Pathway figure: WWOX controls TGFB, Hyal-2, and Wnt signaling pathways that cross talks with the Hippo signaling
